Regulon: SmoR regulon
Species: Loktanella vestfoldensis SKA53
Database: RegPrecise 3
Biological process: Sorbitol utilization; Mannitol utilization
Effector: Sorbitol
Regulator family: LacI
Regulator locus tag: SKA53_11074
Regulog: SmoR - Rhodobacterales
Regulator type: Transcription factor
Size: 2 genes in 2 operons
Method: comparative genomics reconstruction; positions are relative to the first gene's start codon

Regulated operons:
- smoR. Site: CTGTTAACGCGCGTAAATTT at -77 (score 5.2). Genes: smoR (SKA53_11074): Transcriptional regulator for sorbitol and mannitol utilization, LacI family.
- smoE. Site: TATTTTACGCGCGTAAAATC at -93 (score 5.3). Genes: smoE (SKA53_11098): Various polyols ABC transporter, substrate-binding protein.
